Organism: Escherichia coli K-12 MG1655
General function: regulation of cell shape
Specific function: Toxic component of a toxin-antitoxin (TA) module. Overexpression leads to growth arrest after 5 hours, with initial elongation of cells, followed by swelling. The toxic effects are abrogated by coexpression with antitoxin CptB. Interacts with cytoskeletal proteins FtsZ and MreB; inhibits FtsZ GTP-dependent polymerization as well as MreB ATP-dependent polymerization.

Gene Ontology:
Function: integral component of plasma membrane; negative regulation of protein binding; regulation of cell shape

Protein: Toxin CptA (cptA, b2896, UniProt Q46824)